Mevalonate kinase (gene MVK, UniProt Q03426, HMDBP01053, locus 12q24); also called MK

Organism: Homo sapiens
Type: enzyme
EC: 2.7.1.36
Location: Cytoplasm; Peroxisome
General function: Involved in ATP binding
Specific function: May be a regulatory site in cholesterol biosynthetic pathway.
Domains: GHMP_kinases_C (PF08544), GHMP_kinases_N (PF00288)

Reactions
reaction R02245 (experimental data)

Pathways
Alendronate Action Pathway (SMP00095); Atorvastatin Action Pathway (SMP00131); Cerivastatin Action Pathway (SMP00111); CHILD Syndrome (SMP00387); Cholesteryl ester storage disease (SMP00508); Chondrodysplasia Punctata II, X Linked Dominant (CDPX2) (SMP00388); Desmosterolosis (SMP00386); Fluvastatin Action Pathway (SMP00119); Hyper-IgD syndrome (SMP00509); Hypercholesterolemia (SMP00209); Ibandronate Action Pathway (SMP00079); isopentenyl diphosphate biosynthesis via mevalonate pathway; Lovastatin Action Pathway (SMP00099); Lysosomal Acid Lipase Deficiency (Wolman Disease) (SMP00319); Mevalonic aciduria (SMP00510); Pamidronate Action Pathway (SMP00117); Peroxisome (map04146); Pravastatin Action Pathway (SMP00089); Risedronate Action Pathway (SMP00112); Rosuvastatin Action Pathway (SMP00092); Simvastatin Action Pathway (SMP00082); Smith-Lemli-Opitz Syndrome (SLOS) (SMP00389); Steroid Biosynthesis (SMP00023); Terpenoid backbone biosynthesis (map00900); Wolman disease (SMP00511); Zoledronate Action Pathway (SMP00107)

Associated metabolites
Mevalonic acid-5P; Mevalonic acid; Adenosine triphosphate; ADP

Gene Ontology
Biological process: negative regulation of inflammatory response; cholesterol biosynthetic process; isoprenoid biosynthetic process; isopentenyl diphosphate biosynthetic process, mevalonate pathway
Cellular component: cytosol
Component: cell part; intracellular part; cytoplasm
Function: binding; catalytic activity; transferase activity; transferase activity, transferring phosphorus-containing groups; kinase activity; nucleoside binding; purine nucleoside binding; adenyl nucleotide binding; adenyl ribonucleotide binding; atp binding; phosphotransferase activity, alcohol group as acceptor; mevalonate kinase activity
Molecular function: ATP binding; mevalonate kinase activity
Process: metabolic process; primary metabolic process; cellular metabolic process; lipid metabolic process; cellular lipid metabolic process; isoprenoid metabolic process; isoprenoid biosynthetic process; phosphorus metabolic process; phosphate metabolic process; phosphorylation

References
PMID 15489334, PMID 1377680, PMID 8302606, PMID 11313768, PMID 10417275, PMID 10401001, PMID 10369261, PMID 10369262, PMID 11313769, PMID 15536479